Integrator complex
Organism: Homo sapiens
Source: HGNC, mainclass

Members (16):
INTS1, INTS10, INTS11, INTS12, INTS13, INTS14, INTS15, INTS2, INTS3, INTS4, INTS5, INTS6, INTS6L, INTS7, INTS8, INTS9